MNXR117458: formate dehydrogenase (acceptor)

Reaction: an oxidized hydrogenase + formate = a reduced hydrogenase + CO2
Not balanced or not checked.
Compounds:
- an oxidized hydrogenase (MNXM1096816; metacycM:Oxidized-Hydrogenases)
- formate (MNXM39; chebi:15740), CHO2, charge -1, SMILES [H]C(=O)[O-]
- a reduced hydrogenase (MNXM1096839; metacycM:Reduced-Hydrogenases)
- CO2 (MNXM13; chebi:16526), CO2, charge 0, SMILES O=C=O
EC numbers: 1.17.98.4 (formate dehydrogenase (acceptor))

The same reaction in each source database:
- MetaCyc RXN-12274: formate + an oxidized hydrogenase => CO2 + a reduced hydrogenase
